Organism: Burkholderia pseudomallei (strain K96243)

Member: Elongation factor P, gene efp (BPSL2422), UniProt Q63SA2
  Location: Cytoplasm
  Function: Involved in peptide bond synthesis. Stimulates efficient translation and peptide-bond synthesis on native or reconstituted 70S ribosomes in vitro. Probably functions indirectly by altering the affinity of the ribosome for aminoacyl-tRNA, thus increasing their reactivity as acceptors for peptidyl transferase.
  Evidence for the pathway: by sequence model

Pathway: polypeptide chain elongation (protein biosynthesis) in Burkholderia pseudomallei (strain K96243).
